4alpha-formyl-5alpha-cholest-7-en-3beta-ol (cpd38754) in ModelSEED biochemistry

formula C28H46O2, charge 0; SMILES CC(C)CCC[C@@H](C)[C@H]1CC[C@H]2C3=CC[C@H]4[C@H](C=O)[C@@H](O)CC[C@]4(C)C3CC[C@]12C; InChIKey JOBRDKSINVPTQA-FBPXSBKWSA-N

Synonyms: 4alpha-formyl-5alpha-7-cholesten-3beta-ol

ChEBI 145942

Formed in:
- O2 + 2 H+ + 4alpha-hydroxymethyl-5alpha-cholest-7-en-3beta-ol + 2 Fe(II)-[cytochrome b5] <=> 2 H2O + 4alpha-formyl-5alpha-cholest-7-en-3beta-ol + 2 Fe(III)-[cytochrome b5] (rxn55323)
Consumed in:
- O2 + H+ + 4alpha-formyl-5alpha-cholest-7-en-3beta-ol + 2 Fe(II)-[cytochrome b5] <=> H2O + 4alpha-carboxy-5alpha-cholest-7-en-3beta-ol + 2 Fe(III)-[cytochrome b5] (rxn55324)